2-nitroanisole
Rattus norvegicus, Comparative Toxicogenomics Database, MeSH C005328

2-nitroanisole results in increased expression of protein:
- Aldh1a1, Cd44, Krt14 (PMID 33211169)
- Cyp1a2 (PMID 16601807)
- H2ax (PMID 26338220)

2-nitroanisole results in increased expression of:
- Cyp1a1, Cyp1a2, Nqo1 (PMID 11409192)

Interactions in context:
- CYP1A1 protein results in increased metabolism of 2-nitroanisole (PMID 15144223)
- CYP1A1 protein results in increased oxidation of 2-nitroanisole (PMID 21218109)
- CYP2B2 protein results in increased oxidation of 2-nitroanisole (PMID 21218109)
- CYP2C6 protein results in increased oxidation of 2-nitroanisole (PMID 21218109)
- CYP2D2 protein results in increased oxidation of 2-nitroanisole (PMID 21218109)
- CYP2E1 protein results in increased oxidation of 2-nitroanisole (PMID 21218109)

Effects on cell and tissue processes:
- 2-nitroanisole results in increased mononuclear cell migration, in Urinary Bladder (PMID 33211169)
